4-amino-4-deoxy-beta-L-arabinose-lipid A biosynthesis in Shigella boydii serotype 4 (strain Sb227)

Class: Lipopolysaccharide metabolism

Member: Undecaprenyl phosphate-alpha-4-amino-4-deoxy-L-arabinose arabinosyl transferase, gene arnT (SBO_2294), UniProt Q31YK0, EC 2.4.2.43
  4-amino-4-deoxy-alpha-L-arabinopyranosyl di-trans,octa-cis-undecaprenyl phosphate + lipid IVA = lipid IIA + di-trans,octa-cis-undecaprenyl phosphate.
  Location: Cell inner membrane; Multi-pass membrane protein
  Function: Catalyzes the transfer of the L-Ara4N moiety of the glycolipid undecaprenyl phosphate-alpha-L-Ara4N to lipid A. The modified arabinose is attached to lipid A and is required for resistance to polymyxin and cationic antimicrobial peptides.
  Evidence for the pathway: by sequence model
